Terpene biosynthetic pathway, and heatmaps displaying the expression (log2 FPKM) of enzymes involved in the different reaction steps
De novo transcriptome analysis of rose-scented geranium provides insights into the metabolic specificity of terpene and tartaric acid biosynthesis. Lokesh K. Narnoliya, et al. BMC Genomics. 2017;18:74. PMC5234130, F4

Schematic representation of terpene biosynthetic pathway, and heatmaps displaying the expression (log2 FPKM) of enzymes involved in the different reaction steps. The details of the transcripts are given in Additional file . AACT, acetoacetyl-CoA thiolase/acetyl-CoA acetyltransferase; HMGS, hydroxymethylglutaryl- CoA synthase; HMGR, hydroxymethylglutaryl-CoA reductase; MVK, mevalonate kinase; PMK, phosphomevalonate kinase; MVD, mevalonate diphosphate decarboxylase; DXS, 1-deoxy- D -xylulose 5-phosphate synthase; DXR, 1-deoxy- D -xylulose 5-phosphate reductoisomerase; MCT, 2-C-methyl-D-erythritol 4-phosphate cytidylyltransferase; CMK, 4-(cytidine 5′-diphospho)-2-C-methyl-D-erythritol kinase; MDS, 2-C-methyl- D -erythritol 2,4-cyclodiphosphate synthase; HDS, (E)-4-hydroxy-3-methylbut-2-enyl diphosphate synthase; HDR, (E)-4-hydroxy-3-methylbut-2-enyl diphosphatereductase; GPPS, geranyl diphosphate synthase; IDI, isopentenyl-diphosphate delta isomerase; FPPS, farnesyl pyrophosphate synthase; GGPPS, geranylgeranyl diphosphate synthase; MTPS, mono-terpene synthase; STPS, sesqui-terpene synthase; DTPS, di-terpene synthase; HMG, CoA, hydroxymethylglutaryl-CoA; IPP, isopentenyl pyrophosphate; DMAPP, dimethylallyl pyrophosphate; GA-3P, glyceraldehyde 3-phosphate; DXOP, 1-deoxy-D-xylulose-5-phosphate; MEP, 2-C-methyl-d-erythritol-phosphate; CDP-ME, 4-(cytidine5′ -diphospho)-2-C-methyl-d-erythritol; CDP-ME2P, 2-phospho 4- (cytidine 5′-diphospho)2-c-methyl-d-erythritol; ME 2,4 cPP, C-methyl-D-erythritol 2,4-cyclodiphosphate; HMBPP, 1-hydroxy-2-methyl-2-butenyl 4-diphosphate; GPP, geranyl pyrophosphate; FPP, farnesyl pyrophosphate; GGPP, geranylgeranyl pyrophosphate; MVA, mevalonic acid

Candidate Homo sapiens genes, from OCR of the figure and alias matching: ME2, CPP, MVK, TRO, KLHL27, MVD
Candidate Mus musculus genes, from OCR of the figure and alias matching: Me2, Mvk, di, Tro, Ipp, Mvd
